SNHG29 (Homo sapiens): relations recorded in Comparative Toxicogenomics Database
Gene-to-gene relations here were derived automatically, often by joining two papers through a shared chemical. They need not mean that one gene acts on the other.

SNHG29 has its state changed by AQP7 [PMID 11972053, 32406909]; AQP9 [PMID 11972053, 19341753, 32406909]; AS3MT [PMID 28537708, 32406909]; CTSL [PMID 23968587, 32406909]; GSTO1 [PMID 16930657, 32406909]; PNP [PMID 12928150, 19248796, 32406909]; SLCO1B1 [PMID 16479312, 32406909].
SNHG29 is affected by (-)-epigallocatechin 3-gallate [PMID 22079256]; 17beta-estradiol [PMID 23019147]; 2,2',4,4'-Tetrabromodiphenyl ether [PMID 19095052]; CH-223191 [PMID 28655636]; DDT [PMID 25014179]; Zinc deficiency [PMID 22171008]; acrolein [PMID 32699268]; alpha-pinene [PMID 32699268]; arsenite(3-) [PMID 32406909]; bisphenol A [PMID 29275510, 30903817]; cadmium atom [PMID 24376830]; cadmium dichloride [PMID 26472689]; chloropicrin [PMID 26352163]; cyclosporin A [PMID 20106945, 27989131]; methotrexate [PMID 24449571]; ozone [PMID 32699268]; paracetamol [PMID 25704631]; potassium chromate [PMID 22079256]; quercetin [PMID 21632981]; quinolin-8-ol [PMID 21632981]; sodium arsenite [PMID 29301061]; sunitinib [PMID 31533062]; tunicamycin [PMID 29453283]; valproic acid [PMID 24935251, 25979313]; volatile organic compound [PMID 32699268].
SNHG29 is in a complex with G3BP1.